Synthesis of an Alleged Byproduct Precursor in Iodixanol Preparation
Synthesis of an Alleged Byproduct Precursor in Iodixanol Preparation. Marianne Bore Haarr, et al. ACS Omega. 2018 Jul 31;3(7):7344-7349. PMC6644432, SF1

. Synthetic Pathway toward Epoxide 1.
